Atp7b (MGI:MGI:103297)
Organism: Mus musculus
Type: Gene Ontology causal activity model

Annotated activities:
- Atp7b has P-type monovalent copper transporter activity [direct assay, mutant phenotype: PMID 11237756, PMID 16436657]
- Atp7b acts causally upstream of or within intracellular copper ion homeostasis (occurs in brainstem) [mutant phenotype: PMID 9392450]
- Atp7b acts causally upstream of or within intracellular copper ion homeostasis (occurs in mammary gland milk) [mutant phenotype: PMID 11085952]
- Atp7b acts causally upstream of or within intracellular copper ion homeostasis [mutant phenotype: PMID 8257436]
- Atp7b acts causally upstream of or within intracellular copper ion homeostasis (occurs in liver) [mutant phenotype: PMID 10441329, PMID 11085952, PMID 1588441, PMID 8040371]
- Atp7b acts causally upstream of or within intracellular zinc ion homeostasis (occurs in liver) [mutant phenotype: PMID 8040371, PMID 9484715]
- Atp7b acts causally upstream of or within intracellular copper ion homeostasis (occurs in mammary gland) [mutant phenotype: PMID 10441329]
- Atp7b acts causally upstream of or within lactation [mutant phenotype: MGI:MGI:71982]
- Atp7b acts causally upstream of or within intracellular copper ion homeostasis (occurs in cerebral cortex) [mutant phenotype: PMID 9392450]
- Atp7b acts causally upstream of or within intracellular zinc ion homeostasis (occurs in cerebellum) [mutant phenotype: PMID 9392450]
- Atp7b acts causally upstream of or within intracellular copper ion homeostasis (occurs in brain) [mutant phenotype: PMID 8040371]
- Atp7b acts causally upstream of or within intracellular copper ion homeostasis (occurs in hypothalamus) [mutant phenotype: PMID 9392450]
- Atp7b acts causally upstream of or within intracellular copper ion homeostasis (occurs in musculature) [mutant phenotype: PMID 8040371]
- Atp7b acts causally upstream of or within intracellular copper ion homeostasis (occurs in metanephros) [mutant phenotype: PMID 8040371]
- Atp7b acts causally upstream of or within intracellular zinc ion homeostasis (occurs in hippocampus) [mutant phenotype: PMID 9392450]
- Atp7b acts causally upstream of or within copper ion transport (occurs in mammary gland epithelium; occurs in glandular secretory epithelial cell) [mutant phenotype: PMID 11085952]
- Atp7b acts causally upstream of or within intracellular copper ion homeostasis (occurs in placenta) [mutant phenotype: PMID 10441329]
- Atp7b acts causally upstream of or within intracellular copper ion homeostasis (occurs in corpus striatum) [mutant phenotype: PMID 9392450]
- Atp7b acts causally upstream of or within protein maturation (occurs in liver) [mutant phenotype: PMID 16436657]
- Atp7b acts causally upstream of or within intracellular copper ion homeostasis (occurs in thalamus) [mutant phenotype: PMID 9392450]
- Atp7b acts causally upstream of or within intracellular zinc ion homeostasis (occurs in corpus striatum) [mutant phenotype: PMID 9392450]
- Atp7b acts causally upstream of or within copper ion transport [direct assay: PMID 15634671]
- Atp7b acts causally upstream of or within intracellular copper ion homeostasis (occurs in spleen) [mutant phenotype: PMID 8040371]
- Atp7b acts causally upstream of or within intracellular zinc ion homeostasis (occurs in musculature) [mutant phenotype: PMID 8040371]
- Atp7b acts causally upstream of or within intracellular zinc ion homeostasis [mutant phenotype: PMID 8257436]
- Atp7b acts causally upstream of or within intracellular zinc ion homeostasis (occurs in brain) [mutant phenotype: PMID 8040371]
Other statements:
- Atp7b (located in membrane (part of brain)) [direct assay: PMID 10441329]
- Atp7b (located in membrane) [direct assay: PMID 15634671]
- Atp7b (located in trans-Golgi network (part of glandular secretory epithelial cell; part of mammary gland epithelium)) [direct assay: PMID 11085952]